Organism: Homo sapiens
Source: CollecTRI2
Regulator class: DNA-binding transcription factor
Content: signed links from curated resources and from text mining of abstracts (ExTRI2); counts in brackets are statements of an increase or a decrease

Activated targets (1):
- HBB (hemoglobin subunit beta): ExTRI2; PMID 9418858

Targets with no sign in the literature, given a positive sign by the database's default rules (1):
- GAST (gastrin): ExTRI2; PMID 9144414

Regulator: ZNF248 (zinc finger protein 248)
